Pathway figure: The emerging insights into catalytic or non-catalytic roles of TET proteins in tumors and neural development
Paper: The emerging insights into catalytic or non-catalytic roles of TET proteins in tumors and neural development. Hao Lian, et al. Oncotarget. 2016 Sep 27;7(39):64512-64525. PMC5325459, F1

Caption: 5mC is catalyzed by DNA methyltransterases (DNMTs) via the addition of a methylgroup at the 5-position of cytosine. TET family proteins (TET1/2/3) catalyze the stepwise oxidation of 5mC to yield 5hmC, 5fC and 5caC. 5fC and 5caC are able to be recognized and excised by thymine DNA glycosylase (TDG) and replaced with unmethylated cytosines through the base excision repair (BER) machinery, leading to the active demethylation. An alternative active demethylation pathway may be achieved via deamination of 5hmC to 5-hydroxymethyluridine (5hmU) by AID/APOBEC enzymes, followed by BER. However, this deamination mechanism is controversial. During DNA replication, the downregulation or loss of the maintenance activity of DNMT1 dilutes the level of 5mC after each cell cycle, which results in passive demethylation. DNMT3A and DNMT3B could display a reduction-oxidation state-dependent DNA dehydroxymethylase activity, opening a simple pathway for the direct conversion of 5hmC to C. The stem-cell nuclear extracts could be capable of achieving the decarboxylation of 5caC, indicating the stem-cell nuclear extracts may be a decarboxylase. In a proportion of gliomas and breast cancers, a possible mechanism that leads to decreased levels of 5hmC by Eleftheriou et al. is that TET proteins are preactivated in certain cancer-related environment resulting in the preferential catalytic conversion of 5mC to 5caC and 5fC, instead of 5hmC.
